# Non-thiazolidinedione type PPAR agonist
KEGG drug group DG01732

Class
- Antidiabetic agent
- DG01685  Insulin sensitizer
- DG01795  PPAR gamma agonist

Members
- D12484  Carfloglitazar (INN)
- D01274  Tesaglitazar (JAN/USAN/INN)
- D01971  Reglitazar (JAN/INN)
- D04132  Farglitazar (USAN/INN)
- D05091  Muraglitazar (USAN/INN)
- D05397  Peliglitazar (USAN)
- D06647  Sodelglitazar (USAN)
- D08845  Aleglitazar (USAN)
- D08949  Naveglitazar (USAN/INN)
- D09350  Indeglitazar (USAN)
